Pathway figure: Overview of crosstalk pathways associated with Osx
Paper: Recent Advances of Osterix Transcription Factor in Osteoblast Differentiation and Bone Formation. Qian Liu, et al. Front Cell Dev Biol. 2020;8:601224. PMC7769847, FIGURE 3
Automatic matches of the figure's words to Homo sapiens gene names (unchecked): RUNX2, CAT, ZBTB16, COL1A1, DLX5, MSX2, NFIC, ENPP1, UCMA, ECT, SOST, LRP6, LRP5

Caption: The overview of crosstalk pathways associated with Osx. The signaling pathways that control Osx expression can be divided into Runx2-dependent and Runx2-independent pathways. In regard to the Runx2 dependent pathways, the BMP/Smads/Runx2 is the canonical pathway, and Runx2 regulates Osx by Nfic, ZIP1 indirectly or upregulate Osx directly. Meanwhile, Osx cooperate with Dlx5 and Mef2 to control Runx2 reversely. As for the Runx2-independent pathway, they are induced by BMP, TGF-β and FGF, then activate Smads, MAPK or ETS to regulate Osx directly or indirectly. The Wnt/β-catenin signaling is involved in the suppression of Osx. What’s more, Osx has the capability of auto-regulation. Osx are also controlled by miRNAs and lncRNAs in an epigenetic manner. Generally, miRNAs act as negative regulators and Osx conversely stimulates miRNAs. Different lncRNAs regulate Osx positively or negatively. Eventually, Osx promotes osteogenesis through the regulation of downstream factors such as Zbtb16, Col1a1, Sost, etc.
